# TAK1-TAB complex, TAB2 variant
Organism: Homo sapiens
Complex Portal accession: CPX-25729
Also called: TRIKA2 complex; TAB2-TAK1-TAB1 complex; TAK1 complex

Serine/threonine kinase complex that activates nuclear factor-kappa B and mitogen-activated protein kinase (MAPK) pathways in response to various signals, such as cytokines and chemokines, and regulates inflammasomes.

Properties: TAB1 is an adaptor protein that is constitutively bound to the N-terminal kinase domain of MAP3K7/TAK1, even in the absence of stimulation.TAK1 and TAB1 interact via a binding pocket on the catalytic domain of TAK1 TAB2/3 are only able to bind to the C terminus of TAK1 after stimulation. The complex is heavily and dynamically modulated by different post-translational modifications, including phosphorylation, ubiquitination, methylation, acylation, O-linked beta-N-acetylglucosaminylation, and sumoylation, which play important roles in regulating the activity, stability, as well as assembly of TAK1-TAB complex

Gene Ontology: regulation of MAPK cascade (GO:0043408); canonical NF-kappaB signal transduction (GO:0007249); MAP kinase kinase kinase activity (GO:0004709); serine/threonine protein kinase complex (GO:1902554)

Components:
MAP3K7 (Mitogen-activated protein kinase kinase kinase 7, UniProt O43318)
TAB1 (TGF-beta-activated kinase 1 and MAP3K7-binding protein 1, UniProt Q15750)
TAB2 (TGF-beta-activated kinase 1 and MAP3K7-binding protein 2, UniProt Q9NYJ8)

EC: 2.7.11.25
Rhea reactions: RHEA:46608, RHEA:17989
Reactome: R-HSA-8947970
PDB structures: 5J9L, 5JH6, 5J8I, 5J7S, 8GW3, 7NTI, 7NTH, 5V5N, 5JK3, 5GJG, 5GJF, 5E7R, 4L3P, 4L53, 5JGB, 4O91, 5JGA, 5JGD, 4L52
hu.MAP: huMAP3_01078.1
Evidence: physical interaction evidence used in manual assertion (ECO:0000353); intact:EBI-15957752
References: PMID 11460167, PMID 33469458, PMID 16289117, PMID 17158449, PMID 22158122